# 1-phosphofructokinase (fruK, b2168, UniProt P0AEW9); also called Fructose 1-phosphate kinase

Organism: Escherichia coli K-12 MG1655
EC: 2.7.1.56
General function: Involved in 1-phosphofructokinase activity
Specific function: ATP + D-fructose 1-phosphate = ADP + D- fructose 1,6-bisphosphate

## Reactions
β-D-fructofuranose 1-phosphate + Adenosine triphosphate => Adenosine diphosphate + Hydrogen ion + Fructose 1,6-bisphosphate + ADP

## Pathways
Fructose and mannose metabolism (ec00051)

## Metabolites
Adenosine triphosphate; ADP; beta-D-Fructose 1,6-bisphosphate; Fructose 1,6-bisphosphate; Fructose 1-phosphate; Hydrogen ion; β-D-fructofuranose 1-phosphate

## Gene Ontology
Function: 1-phosphofructokinase activity; catalytic activity; phosphofructokinase activity; phosphotransferase activity, alcohol group as acceptor; transferase activity; transferase activity, transferring phosphorus-containing groups
Process: carbohydrate metabolic process; metabolic process; primary metabolic process

## References
PMID 9278503, PMID 16738553, PMID 9097040, PMID 1981619